Organism: Bos taurus
Type: enzyme
General function: Involved in protein binding
Specific function: E3 ubiquitin-protein ligase that mediates ubiquitination and subsequent proteasomal degradation of target proteins. E3 ubiquitin ligases accept ubiquitin from an E2 ubiquitin-conjugating enzyme in the form of a thioester and then directly transfers the ubiquitin to targeted substrates.

Pathways:
Protein modification; Protein ubiquitination

Associated metabolites:
Zinc

Protein: Putative uncharacterized protein (UniProt A6QQC5, BMDBP02308)